Organism: Plasmodium falciparum 3D7
Source: Malaria Parasite Metabolic Pathways (MPMP)

Proteins in the map:
- PF3D7_0101200
- PF3D7_0222200
- PF3D7_0301500
- PF3D7_0301800
- PF3D7_0402400: Plasmodium exported protein, unknown function gametocyte exported protein 18
- PF3D7_0532500
- PF3D7_0532600: Plasmodium exported protein, unknown function
- PF3D7_0800600: Plasmodium exported protein (PHISTa), unknown function
- PF3D7_1039100
- PF3D7_1401600: Plasmodium exported protein (PHISTb), unknown function; MEC domain-containing protein
- PF3D7_1477300: Plasmodium exported protein (PHIST), unknown function

The pathway described above is: skel rbcs
